Organism: Rickettsia africae (strain ESF-5)

Member: Lipoprotein signal peptidase, gene lspA (RAF_ORF0520), UniProt C3PND1, EC 3.4.23.36
  Release of signal peptides from bacterial membrane prolipoproteins. Hydrolyzes -Xaa-Yaa-Zaa-|-(S,diacylglyceryl)Cys-, in which Xaa is hydrophobic (preferably Leu), and Yaa (Ala or Ser) and Zaa (Gly or Ala) have small, neutral side chains.
  Location: Cell inner membrane; Multi-pass membrane protein
  Evidence for the pathway: by sequence model

Pathway: lipoprotein biosynthesis (signal peptide cleavage) (protein modification) in Rickettsia africae (strain ESF-5).
